# AT4G26910, Dihydrolipoamide succinyltransferase (Arabidopsis thaliana)

Lipid-related gene in the LIPID MAPS Proteome Database (LMP010147). Gene ID 828798. UniProt Q8H107.

Synonyms: F10M23.250; F10M23_250
EC Number: 2.3.1.61
Catalytic Activity: Succinyl-CoA + enzyme N(6)- (dihydrolipoyl)lysine = CoA + enzyme N(6)-(S- succinyldihydrolipoyl)lysine.
Cofactor: Name=(R)-lipoate; Xref=ChEBI:CHEBI:83088; Evidence={ECO:0000250}; Note=Binds 1 lipoyl cofactor covalently. {ECO:0000250};
Function: The 2-oxoglutarate dehydrogenase complex catalyzes the overall conversion of 2-oxoglutarate to succinyl-CoA and CO(2). It contains multiple copies of three enzymatic components: 2- oxoglutarate dehydrogenase (E1), dihydrolipoamide succinyltransferase (E2) and lipoamide dehydrogenase (E3) (By similarity). {ECO:0000250}.
Pathway: Amino-acid degradation; L-lysine degradation via saccharopine pathway; glutaryl-CoA from L-lysine: step 6/6.
Similarity: Belongs to the 2-oxoacid dehydrogenase family. {ECO:0000305}.
Similarity: Contains 1 lipoyl-binding domain. {ECO:0000255 PROSITE-ProRule:PRU01066, ECO:0000305}.
Subcellular Location: Mitochondrion {ECO:0000269 PubMed:14671022}.
Subunit: Forms a 24-polypeptide structural core with octahedral symmetry. {ECO:0000250}.
KEGG pathways: Carbon metabolism; Citrate cycle (TCA cycle); Lysine degradation
Reactome pathways: Lysine catabolism
GO function: dihydrolipoyllysine-residue succinyltransferase activity (IEA); zinc ion binding (IDA)
GO process: L-lysine catabolic process to acetyl-CoA via saccharopine (IEA); tricarboxylic acid cycle (IEA)
GO component: membrane (IDA); mitochondrion (IDA); oxoglutarate dehydrogenase complex (IEA)
Domains: 2-oxo acid dehydrogenase, lipoyl-binding site; 2-oxoacid dehydrogenase acyltransferase, catalytic domain; Biotin/lipoyl attachment; Chloramphenicol acetyltransferase-like domain; Dihydrolipoamide succinyltransferase; Single hybrid motif